Ligand: domatinostat
Type: synthetic organic

Targets:
histone deacetylase 1 [HDAC1] (inhibitor, inhibition; pIC50 6.8; human; PMID 32163814)
histone deacetylase 2 [HDAC2] (inhibitor, inhibition; pIC50 6.4; human; PMID 32163814)
histone deacetylase 3 [HDAC3] (inhibitor, inhibition; pIC50 6.9; human; PMID 32163814)